NFATC3
Type: protein
Organism: Homo sapiens
Identifier: Q12968
Protein name: Nuclear factor of activated T-cells, cytoplasmic 3

Curated causal relations that act on it:
1. Calcineurin (complex: PPP3R1, PPP3CA) up-regulates NFATC3 by dephosphorylation.
  Evidence (PMID 21880741; Homo sapiens): Calcineurin directly dephosphorylates nfat resulting in the nuclear import of nfat.
2. PPP3CA (Protein phosphatase 3 catalytic subunit alpha) up-regulates NFATC3 by dephosphorylation.
  Evidence (PMID 21880741; Homo sapiens): Calcineurin directly dephosphorylates nfat resulting in the nuclear import of nfat.
3. CSNK1A1 (Casein kinase I isoform alpha) down-regulates the activity of NFATC3 by phosphorylation at Ser215 (PLTSPGGsPGGCPGE), Ser207 (AARFTLGsPLTSPGG), Thr204 (NEAAARFtLGSPLTS), Thr210 (FTLGSPLtSPGGSPG), Ser211 (TLGSPLTsPGGSPGG).
  Evidence (PMID 9630228; Homo sapiens, BHK cell): Dominant-negative cki alpha Induces nuclear import of nf-at4 these results demonstrated that the cki alpha Phosphorylation sites identified in vitro were also specifically phosphorylated by cki alpha In vivo, and that these residues were crucial for the masking of the nls of nf-at4.
  Evidence (PMID 9630228; Homo sapiens, BHK cell): Dominant-negative cki? Induces nuclear import of nf-at4these results demonstrated that the cki? Phosphorylation sites identified in vitro were also specifically phosphorylated by cki? In vivo, and that these residues were crucial for the masking of the nls of nf-at4.
4. MAPK8 (Mitogen-activated protein kinase 8) down-regulates NFATC3 by phosphorylation.
  Evidence (PMID 14517246; Homo sapiens): Jnks directly phosphorylate nuclear factor of activated t-cell (nfat) transcription factors, thus antagonizing the effects of calcium-regulated signaling through the protein phosphatase calcineurin
5. MAPK9 (Mitogen-activated protein kinase 9) down-regulates NFATC3 by phosphorylation at Ser163 (SYRESSLsPSPASSI), Ser165 (RESSLSPsPASSISS).
  Evidence (PMID 9374467; Homo sapiens, T-lymphocyte): Ser163 and ser165 represent the major sites of in vitro phosphorylation of nfat4 by jnk. / the negative regulation of nfat4 nuclear accumulation caused by jnk provides a mechanism for cell type?specific Responses to extracellular stimulation
6. MAPK9 (Mitogen-activated protein kinase 9) down-regulates NFATC3 by relocalization.
  Evidence (PMID 14517246; Homo sapiens): Jnks directly phosphorylate nuclear factor of activated t-cell (nfat) transcription factors, thus antagonizing the effects of calcium-regulated signaling through the protein phosphatase calcineurin.